Pathway figure: Tissue-Based Proteomic Profiling in Patients with Hyperplasia and Endometrial Cancer
Paper: Tissue-Based Proteomic Profiling in Patients with Hyperplasia and Endometrial Cancer. Khalid Akkour, et al. Cells. 2022 Jul;11(13):2119. PMC9265283, F5a
Possible Homo sapiens genes, matched automatically to the figure's text: EEF1A1, CCT4, AKR1A1, PGK1, TKT, DDR2, ACTG1, TBX19, PDGFB, PDGFA, PDGFC, PDGFD, DES, PRKAA2, PKM, CKB, CKBE, CKM, CKMT1A, CKMT1B, CKMT2, KRT10

Caption: The most enriched interaction network of differentially expressed proteins between the different groups. Red and green nodes indicate up- and downregulated proteins, respectively. Uncolored nodes are proposed by IPA and indicate potential targets that were functionally coordinated with the differentially expressed proteins. Solid lines indicate direct molecular interactions, and dashed lines represent indirect interactions. (A) Interaction network of differentially expressed proteins in the EC group compared to the HY group. Central nodes of the pathway related to signaling of ACTA2, AKT, and PI3K were found to be dysregulated between the two states. * appears next to any proteins for which the input file contained more than one identifier (B) Interaction network of differentially expressed proteins in the EC group compared to the Ctrl group. Central nodes of the pathway related to signaling of ACTB and ERK1/2 were found to be dysregulated between the two states. (C) Interaction network of differentially expressed proteins in the HY group compared to Ctrl group. Central nodes of the pathway related to signaling of VEGF, NFKB, and AKT were found to be dysregulated between the two states.
